norfluoxetine
Homo sapiens, Comparative Toxicogenomics Database, MeSH C036139

Norfluoxetine results in increased expression of mRNA:
- CGB2, GJA1 (PMID 29679653)

Norfluoxetine binds to protein:
- HTR2C (PMID 18083778)

Norfluoxetine affects the localization of protein:
- KCNH2 (PMID 16967046)

Norfluoxetine results in decreased activity of protein:
- KCNH2 (PMID 16967046)

Interactions in context:
- norfluoxetine inhibits the reaction [Isoproterenol results in increased expression of ALPP mRNA] (PMID 16036225)
- norfluoxetine inhibits the reaction [CYP3A4 protein results in increased oxidation of and results in increased activity of Haloperidol] (PMID 12584149)
- norfluoxetine inhibits the reaction [CYP3A5 protein results in increased oxidation of and results in increased activity of Haloperidol] (PMID 12584149)
- KCNH2 protein affects the susceptibility to norfluoxetine (PMID 16967046)
